Caption: Representation of the adenylate metabolic pathway.
Paper: Hypoxanthine is a checkpoint stress metabolite in colonic epithelial energy modulation and barrier function. J. Scott Lee, et al. J Biol Chem. 2018 Apr 20;293(16):6039-6051. PMC5912467, F12
Pathway figure: Representation of the adenylate metabolic pathway
